Caption: Hormonal crosstalk in mangrove adaptations to intertidal conditionsThe regulatory roles of various plant hormones span over different adaptive responses such as vivipary, osmotic homeostasis, and specialized root structure formation. In the absence of DOG1, ABA pathway is inhibited, while GA biosynthesis is promoted leading to seed germination in vivipary. Dotted lines represent decreased or no action. Binding of ABA to PP2C breaks off its inhibitory action on SnRK2. SnRK2 phosphorylates the transcription factors and promotes gene expression of ABA biosynthesis genes leading to stomatal closure. Stomatal opening and closure is controlled by ABA as a measure to maintain osmotic balance. Under hypoxia, PP2C genes are upregulated which inhibits phosphorylation of TFs by SnRK2, thus lower expression of ABA-responsive genes and increase rate of aerenchyma formation. ERF1 gene is upregulated which promotes gene expression of ethylene-responsive genes and thereby functions in root aerenchyma formation. Upregulated and downregulated genes are represented by upward and downward arrows.
Paper: Genetic and molecular mechanisms underlying mangrove adaptations to intertidal environments. Ashifa Nizam, et al. iScience. 2022 Jan 21;25(1):103547. PMC8693430, F5
Pathway figure: Genetic and molecular mechanisms underlying mangrove adaptations to intertidal environments
